RABAC1: innate immunity interactions
Curated in InnateDB. Organism: Homo sapiens.

- CTNNB1 physically interacts with RABAC1 (physical interaction). anti tag coimmunoprecipitation, kidney cell line, PMID 16930546
- RHEB interacts with RABAC1 (physical association). two hybrid, PMID 17928295